Organism: Chlorobium phaeobacteroides (strain BS1)

Member: Light-independent protochlorophyllide reductase subunit B, gene bchB (Cphamn1_2259), UniProt B3EP24, EC 1.3.7.7
  chlorophyllide a + oxidized 2[4Fe-4S]-[ferredoxin] + 2 ADP + 2 phosphate = protochlorophyllide a + reduced 2[4Fe-4S]-[ferredoxin] + 2 ATP + 2 H2O [RHEA:28202]
  Cofactors: [4Fe-4S] cluster
  Function: Component of the dark-operative protochlorophyllide reductase (DPOR) that uses Mg-ATP and reduced ferredoxin to reduce ring D of protochlorophyllide (Pchlide) to form chlorophyllide a (Chlide). This reaction is light-independent. The NB-protein (BchN-BchB) is the catalytic component of the complex.
  Evidence for the pathway: by sequence model
Member: Light-independent protochlorophyllide reductase iron-sulfur ATP-binding protein, gene bchL (Cphamn1_2258), UniProt B3ENS3, EC 1.3.7.7
  chlorophyllide a + oxidized 2[4Fe-4S]-[ferredoxin] + 2 ADP + 2 phosphate = protochlorophyllide a + reduced 2[4Fe-4S]-[ferredoxin] + 2 ATP + 2 H2O [RHEA:28202]
  Cofactors: [4Fe-4S] cluster
  Function: Component of the dark-operative protochlorophyllide reductase (DPOR) that uses Mg-ATP and reduced ferredoxin to reduce ring D of protochlorophyllide (Pchlide) to form chlorophyllide a (Chlide). This reaction is light-independent. The L component serves as a unique electron donor to the NB-component of the complex, and binds Mg-ATP.
  Evidence for the pathway: by sequence model

Pathway: bacteriochlorophyll biosynthesis (light-independent) (porphyrin-containing compound metabolism) in Chlorobium phaeobacteroides (strain BS1).
